Equation: 2-dehydro-3-deoxy-D-gluconate + NADP(+) = (4S,5S)-4,5-dihydroxy-2,6-dioxohexanoate + NADPH + H(+)
Participants:
- 2-dehydro-3-deoxy-D-gluconate: CHEBI:57990; formula C6H9O6, charge -1; SMILES O=C([O-])C(=O)C[C@H](O)[C@H](O)CO
- NADP(+) [NADP(3−)]: CHEBI:58349; formula C21H25N7O17P3, charge -3; SMILES NC(=O)c1ccc[n+]([C@@H]2O[C@H](COP(=O)([O-])OP(=O)([O-])OC[C@H]3O[C@@H](n4cnc5c(N)ncnc54)[C@H](OP(=O)([O-])[O-])[C@@H]3O)[C@@H](O)[C@H]2O)c1
- (4S,5S)-4,5-dihydroxy-2,6-dioxohexanoate: CHEBI:57442; formula C6H7O6, charge -1; SMILES O=C[C@@H](O)[C@@H](O)CC(=O)C(=O)[O-]
- NADPH [NADPH(4−)]: CHEBI:57783; formula C21H26N7O17P3, charge -4; SMILES NC(=O)C1=CN([C@@H]2O[C@H](COP(=O)([O-])OP(=O)([O-])OC[C@H]3O[C@@H](n4cnc5c(N)ncnc54)[C@H](OP(=O)([O-])[O-])[C@@H]3O)[C@@H](O)[C@H]2O)C=CC1
- H(+) [hydron]: CHEBI:15378; formula H, charge 1; SMILES [H+]
Reaction SMILES (left to right): O=C([O-])C(=O)C[C@H](O)[C@H](O)CO.NC(=O)C1=CC=C[N+]([C@@H]2O[C@H](COP(=O)([O-])OP(=O)([O-])OC[C@H]3O[C@@H](N4C=NC5=C4N=CN=C5N)[C@H](OP(=O)([O-])[O-])[C@@H]3O)[C@@H](O)[C@H]2O)=C1>>[H]C(=O)[C@@H](O)[C@@H](O)CC(=O)C(=O)[O-].NC(=O)C1=CN([C@@H]2O[C@H](COP(=O)([O-])OP(=O)([O-])OC[C@H]3O[C@@H](N4C=NC5=C4N=CN=C5N)[C@H](OP(=O)([O-])[O-])[C@@H]3O)[C@@H](O)[C@H]2O)C=CC1.[H+]
Status: approved, chemically balanced.

Literature: PMID:20685299, PMID:14488585

Enzyme classification: EC 1.1.1.126, 2-dehydro-3-deoxy-D-gluconate 6-dehydrogenase
Gene Ontology function: GO:0047000 2-dehydro-3-deoxy-D-gluconate 6-dehydrogenase activity
Cross-references: MetaCyc RXN-13040; KEGG R01543
Rhea entry RHEA:15109.
